[des-Arg9]bradykinin
Type: peptide

Targets:
- B1 receptor [Bdkrb1] (agonist, full agonist; pKi 9.2; mouse; PMID 8856107)
- B1 receptor [BDKRB1] (agonist, full agonist; pKi 5.7-5.8; human; PMID 10422787, 9313952)
- B2 receptor [BDKRB2] (agonist, full agonist; pIC50 5.1; human; PMID 8302267)
- B2 receptor [Bdkrb2] (agonist, full agonist; pIC50 5.2; mouse; PMID 8302267)